HNF4G: innate immunity interactions
Curated in InnateDB. Organism: Homo sapiens.

- NME2 interacts with HNF4G (physical association; HNF4G dna). chromatin immunoprecipitation assay, epithelial cell of lung, lung adenocarcinoma cell line, PMID 25249619